Organism: Escherichia coli K-12 MG1655
General function: plasma membrane

## Gene Ontology
Function: integral component of membrane; plasma membrane

Protein: Uncharacterized protein YhgE (yhgE, b3402, UniProt P45804)